Curated chemical-gene interactions, Comparative Toxicogenomics Database
Organism: Rattus norvegicus

The compound results in decreased activity of protein:
- Aldh5a1 (PMID 18926807)

The compound results in increased secretion of protein:
- Calca (PMID 12044622)

Interactions in context:
- Adenosine Triphosphate promotes the reaction [the compound results in increased secretion of CALCA protein] (PMID 12044622)
- Dinoprostone promotes the reaction [the compound results in increased secretion of CALCA protein] (PMID 12044622)
- Flurbiprofen inhibits the reaction [Adenosine Triphosphate promotes the reaction [the compound results in increased secretion of CALCA protein]] (PMID 12044622)
- Suramin inhibits the reaction [Adenosine Triphosphate promotes the reaction [the compound results in increased secretion of CALCA protein]] (PMID 12044622)
- Topiramate inhibits the reaction [the compound results in increased secretion of CALCA protein] (PMID 16942474)
- Uridine Triphosphate promotes the reaction [the compound results in increased secretion of CALCA protein] (PMID 12044622)
- the compound inhibits the reaction [SLC16A1 protein results in increased export of Benzoic Acid] (PMID 10579682)
- the compound promotes the reaction [SLC16A1 protein results in increased import of Benzoic Acid] (PMID 10579682)
- the compound promotes the reaction [SLC16A1 protein results in increased import of Lactic Acid] (PMID 10579682)
- 3-(4-t-butylphenyl)-N-(2,3-dihydrobenzo(b)(1,4)dioxin-6-yl)acrylamide inhibits the reaction [the compound results in increased activity of TRPV1 protein] (PMID 15615864)
- Acrylamide analog inhibits the reaction [the compound results in increased activity of TRPV1 protein] (PMID 16135784)
- benzimidazole analog inhibits the reaction [the compound results in increased activity of TRPV1 protein] (PMID 16135784)
- capsazepine inhibits the reaction [Acrylamide analog inhibits the reaction [the compound results in increased activity of TRPV1 protein]] (PMID 16135784)
- capsazepine inhibits the reaction [benzimidazole analog inhibits the reaction [the compound results in increased activity of TRPV1 protein]] (PMID 16135784)
- capsazepine inhibits the reaction [N-(4-tert-butylphenyl)-4-(3-chloropyridin-2-yl)tetrahydropyrazine-1(2H)-carboxamide inhibits the reaction [the compound results in increased activity of TRPV1 protein]] (PMID 16135784)
- N-(3-methoxyphenyl)-4-chlorocinnamanilide inhibits the reaction [Acrylamide analog inhibits the reaction [the compound results in increased activity of TRPV1 protein]] (PMID 16135784)
- N-(3-methoxyphenyl)-4-chlorocinnamanilide inhibits the reaction [benzimidazole analog inhibits the reaction [the compound results in increased activity of TRPV1 protein]] (PMID 16135784)
- N-(3-methoxyphenyl)-4-chlorocinnamanilide inhibits the reaction [N-(4-tert-butylphenyl)-4-(3-chloropyridin-2-yl)tetrahydropyrazine-1(2H)-carboxamide inhibits the reaction [the compound results in increased activity of TRPV1 protein]] (PMID 16135784)
- N-(4-tert-butylphenyl)-4-(3-chloropyridin-2-yl)tetrahydropyrazine-1(2H)-carboxamide inhibits the reaction [the compound results in increased activity of TRPV1 protein] (PMID 16135784)
- Adenosine Triphosphate inhibits the reaction [UCP1 protein results in increased transport of the compound] (PMID 12734183)
- UCP1 protein results in increased transport of the compound (PMID 12734183)

Effects on cell and tissue processes:
- cis-vaccenic acid inhibits the reaction [the compound inhibits the reaction [Sodium Fluoride results in increased activation of adenylate cyclase activity]], in Brain, Subcellular Fractions (PMID 6094742)
- Naloxone inhibits the reaction [[the compound co-treated with enkephalinamide-Met, Ala(2)-] results in decreased activation of adenylate cyclase activity], in Corpus Striatum, Subcellular Fractions (PMID 6094742)
- Phosphatidylcholines inhibits the reaction [[the compound co-treated with enkephalinamide-Met, Ala(2)-] results in decreased activation of adenylate cyclase activity], in Corpus Striatum, Subcellular Fractions (PMID 6094742)
- Phosphatidylcholines inhibits the reaction [the compound inhibits the reaction [Sodium Fluoride results in increased activation of adenylate cyclase activity]], in Brain, Subcellular Fractions (PMID 6094742)
- [the compound co-treated with enkephalinamide-Met, Ala(2)-] results in decreased activation of adenylate cyclase activity, in Corpus Striatum, Subcellular Fractions (PMID 6094742)
- the compound inhibits the reaction [Dopamine results in increased activation of adenylate cyclase activity], in Corpus Striatum, Subcellular Fractions (PMID 6094742)
- the compound inhibits the reaction [Guanylyl Imidodiphosphate results in increased activation of adenylate cyclase activity], in Brain, Subcellular Fractions (PMID 6094742)
- the compound inhibits the reaction [[manganese chloride co-treated with Guanylyl Imidodiphosphate] results in increased activation of adenylate cyclase activity], in Brain, Subcellular Fractions (PMID 6094742)
- the compound inhibits the reaction [Sodium Fluoride results in increased activation of adenylate cyclase activity], in Brain, Subcellular Fractions (PMID 6094742)
- the compound promotes the reaction [Guanylyl Imidodiphosphate results in increased negative regulation of receptor binding], in Brain, Subcellular Fractions (PMID 6094742)
- the compound affects regulation of cellular respiration, in Brain, Mitochondria (PMID 26079057)

Compound: Protons (MeSH D011522)
